Drug: Phenprobamate (JAN/INN)
KEGG drug D01824
Also called: Spantol (TN)

## Properties
  Formula: C10H13NO2
  Exact mass: 179.0946
  Mol weight: 179.22

## Efficacy
  Skeletal muscle relaxant

## Class
  Musculo-skeletal system agent
  DG02029  Muscle relaxant
  DG01974  Centrally acting muscle relaxant
  DG01973  Carbamate muscle relaxant

## Classification
  Anatomical Therapeutic Chemical (ATC) classification > M MUSCULO-SKELETAL SYSTEM > M03 MUSCLE RELAXANTS > M03B MUSCLE RELAXANTS, CENTRALLY ACTING AGENTS > M03BA Carbamic acid esters > M03BA01 Phenprobamate
  Drug groups > Musculo-skeletal system agent > DG02029  Muscle relaxant > DG01974  Centrally acting muscle relaxant > DG01973  Carbamate muscle relaxant

## Comment
  Carbamate derivative
  ATC code: M03BA01

## Cross-references
  CAS: 673-31-4
  PubChem: 7848886
  ChEBI: 31992
  LigandBox: D01824
  J-GLOBAL: J3.316B
